iDPM21RW: Model of Dolosigranulum pigrum 83VPs KB5 (BioModels MODEL2012220003): Fatty acid elongation -general
Organism: Dolosigranulum pigrum
17 reactions and 3 genes.

- Acetyl-CoA + Butanoyl-CoA ⇌ 3-Oxohexanoyl-CoA + CoA in the cytosol. Acetyl-CoA C-acyltransferase (butanoyl-CoA) (r) (EC 2.3.1.9, 2.3.1.16), encoded by WP_143333054.1 or WP_143333907.1. Rhea 31111, 31114; KEGG R01177; MetaNetX MNXR95196.
- 3-Oxohexanoyl-CoA + H+ + NADH ⇌ (S)-3-Hydroxyhexanoyl-CoA + NAD+ in the cytosol. 3-hydroxyacyl-CoA dehydrogenase (3-oxohexanoyl-CoA) (EC 1.1.1.211, 1.1.1.35), encoded by WP_112778781.1. Rhea 31144, 31143; KEGG R04748; MetaNetX MNXR100543.
- (S)-3-Hydroxyhexanoyl-CoA ⇌ H2O + Trans-Hex-2-enoyl-CoA in the cytosol. 3-hydroxyacyl-CoA dehydratase (3-hydroxyhexanoyl-CoA) (EC 4.2.1.74, 4.2.1.17), encoded by WP_112778781.1. Rhea 30548, 30549; KEGG R04749; MetaNetX MNXR97886.
- Acetyl-CoA + Octanoyl-CoA (n-C8:0CoA) ⇌ 3-Oxodecanoyl-CoA + CoA in the cytosol. Acetyl-CoA C-acyltransferase (octanoyl-CoA) (r) (EC 2.3.1.9, 2.3.1.16), encoded by WP_143333054.1. Rhea 31089, 31088; KEGG R03778; MetaNetX MNXR95198.
- 3-Oxodecanoyl-CoA + H+ + NADH ⇌ (S)-3-Hydroxydecanoyl-CoA + NAD+ in the cytosol. 3-hydroxyacyl-CoA dehydrogenase (3-oxodecanoyl-CoA) (EC 1.1.1.211, 1.1.1.35), encoded by WP_112778781.1. Rhea 31188, 31187; KEGG R04743; MetaNetX MNXR100545.
- (S)-3-Hydroxydecanoyl-CoA ⇌ Trans-Dec-2-enoyl-CoA + H2O in the cytosol. 3-hydroxyacyl-CoA dehydratase (3-hydroxydecanoyl-CoA) (EC 4.2.1.74, 4.2.1.17), encoded by WP_112778781.1. Rhea 31194, 31193; KEGG R04744; MetaNetX MNXR97889.
- Acetyl-CoA + Dodecanoyl-CoA (n-C12:0CoA) ⇌ 3-Oxotetradecanoyl-CoA + CoA in the cytosol. Acetyl-CoA C-acyltransferase (dodecanoyl-CoA) (r) (EC 2.3.1.9, 2.3.1.16), encoded by WP_143333054.1. Rhea 31094, 31093; KEGG R03858; MetaNetX MNXR95201.
- 3-Oxotetradecanoyl-CoA + H+ + NADH ⇌ (S)-3-Hydroxytetradecanoyl-CoA + NAD+ in the cytosol. 3-hydroxyacyl-CoA dehydrogenase (3-oxotetradecanoyl-CoA) (EC 1.1.1.211, 1.1.1.35), encoded by WP_112778781.1. Rhea 31170, 31169; KEGG R04739; MetaNetX MNXR100547.
- (S)-3-Hydroxytetradecanoyl-CoA ⇌ H2O + Trans-Tetradec-2-enoyl-CoA in the cytosol. 3-hydroxyacyl-CoA dehydratase (3-hydroxytetradecanoyl-CoA) (EC 4.2.1.74, 4.2.1.17), encoded by WP_112778781.1. Rhea 31173, 31172; KEGG R04740; MetaNetX MNXR97891.
- Acetyl-CoA + Tetradecanoyl-CoA (n-C14:0CoA) ⇌ 3-Oxohexadecanoyl-CoA + CoA in the cytosol. Acetyl-CoA C-acyltransferase (tetradecanoyl-CoA) (r) (EC 2.3.1.9, 2.3.1.155, 2.3.1.16), encoded by WP_143333054.1. Rhea 18162, 18163; KEGG R03991; MetaNetX MNXR95203.
- 3-Oxohexadecanoyl-CoA + H+ + NADH ⇌ (S)-3-Hydroxyhexadecanoyl-CoA + NAD+ in the cytosol. 3-hydroxyacyl-CoA dehydrogenase (3-oxohexadecanoyl-CoA) (EC 1.1.1.211, 1.1.1.35), encoded by WP_112778781.1. Rhea 31162, 31161; KEGG R04737; MetaNetX MNXR100548.
- (S)-3-Hydroxyhexadecanoyl-CoA ⇌ H2O + Trans-Hexadec-2-enoyl-CoA in the cytosol. 3-hydroxyacyl-CoA dehydratase (3-hydroxyhexadecanoyl-CoA) (EC 4.2.1.74, 4.2.1.17), encoded by WP_112778781.1. Rhea 31166, 31165; KEGG R04738; MetaNetX MNXR97892.
- H2O + Palmitoyl-CoA (n-C16:0CoA) → CoA + H+ + Hexadecanoate (n-C16:0) in the cytosol. Fatty-acid-CoA thioesterase (hexadecanoate) (EC 3.1.2.2, 3.1.2.22), no gene assigned. Rhea 16648, 16647; KEGG R01274; MetaNetX MNXR99131.
- 3-Oxooctanoyl-CoA + H+ + NADH ⇌ (S)-3-Hydroxyoctanoyl-CoA + NAD+ in the cytosol. 3-hydroxyacyl-CoA dehydrogenase (3-oxooctanoyl-CoA) (EC 1.1.1.211, 1.1.1.35), encoded by WP_112778781.1. Rhea 31195, 31198; KEGG R04745; MetaNetX MNXR100544.
- (S)-3-Hydroxyoctanoyl-CoA ⇌ H2O + Trans-Oct-2-enoyl-CoA in the cytosol. 3-hydroxyacyl-CoA dehydratase (3-hydroxyoctanoyl-CoA) (EC 4.2.1.74, 4.2.1.17), encoded by WP_112778781.1. Rhea 31199, 31202; KEGG R04746; MetaNetX MNXR97888.
- 3-Oxododecanoyl-CoA + H+ + NADH ⇌ (S)-3-Hydroxydodecanoyl-CoA + NAD+ in the cytosol. 3-hydroxyacyl-CoA dehydrogenase (3-oxododecanoyl-CoA) (EC 1.1.1.211, 1.1.1.35), encoded by WP_112778781.1. Rhea 31182, 31181; KEGG R04741; MetaNetX MNXR100546.
- (S)-3-Hydroxydodecanoyl-CoA ⇌ Trans-Dodec-2-enoyl-CoA + H2O in the cytosol. 3-hydroxyacyl-CoA dehydratase (3-hydroxydodecanoyl-CoA) (EC 4.2.1.74, 4.2.1.17), encoded by WP_112778781.1. Rhea 31078, 31077; KEGG R04170; MetaNetX MNXR97890.

Genes: WP_143333054.1, WP_143333907.1, WP_112778781.1